Kinetic measurements of one enzymatic reaction
Homo sapiens: beta-glucosidase (EC 3.2.1.21), GBA3 (Q9H227). Source: Functional expression of human liver cytosolic b-glucosidase in Pichia pastoris (PMID 11784319).
  - forward direction; tissue liver; rate law Michaelis-Menten; recombinant; pH 6.5, 37 °C; Km(Daidzein 7-malonyl-beta-D-glucopyranoside) 3.23 ± 0.13 M, kcat/Km(Daidzein 7-malonyl-beta-D-glucopyranoside) 75 M^-1 s^-1, concentration(Daidzein 7-malonyl-beta-D-glucopyranoside) 0.0005 M, specific enz. activity 6.333e-07 mol s^-1 g^-1, kcat 0.24 ± 0.01 s^-1

Reaction: H2O + Daidzein 7-malonyl-beta-D-glucopyranoside <-> beta-D-Glucose + Daidzein-7-malonide (SABIO-RK)
MetaNetX Reaction: MNXR131254